# Molybdenum cofactor synthesis and proteins

Organism: Homo sapiens
Source: MitoCarta3.0 (Rath et al. 2021, PMID:33174596)

Members (5):
- ABCB7 (ATP binding cassette subfamily B member 7): (inner membrane)
- MTARC2 (mitochondrial amidoxime reducing component 2): (outer membrane)
- MTARC1 (mitochondrial amidoxime reducing component 1): (outer membrane)
- SUOX (sulfite oxidase): (intermembrane space)
- MOCS1 (molybdenum cofactor synthesis 1): (matrix)

Parent terms: is a Metals and cofactors
